Relations of Homo sapiens PATL2 in Comparative Toxicogenomics Database, through Pathway Commons
This database curates links between chemicals and genes. Its gene-to-gene pairs are inferred by rule, often only because both genes are linked to the same chemical, so the cited papers may not show a direct effect.

PATL2 has its state changed by CXCL8 [PMID 25435355, 28238931]; HSPA1A [PMID 25435355, 31730894].
PATL2 is affected by (+)-catechin [PMID 24763279]; N(alpha)-methyl-L-tryptophan [PMID 31054353]; aflatoxin B1 [PMID 27153756]; benzo[a]pyrene [PMID 25435355, 27901495, 32234424]; bisphenol A [PMID 31601247]; nitrogen oxide [PMID 28843141]; sodium arsenite [PMID 29301061, 37682722].